MNXR131507: catechol oxidase

Reaction: syringaldazine + O2 = Oxidized syringaldazine + 2 H2O
Not balanced or not checked.
EC numbers: 1.10.3.1 (catechol oxidase); 1.10.3.2 (laccase)

The same reaction in each source database:
- SABIO-RK 12788: O2 + Syringaldazine = 2 H2O + Oxidized syringaldazine
